Complex: PKP1-ZO-1 complex
Species: Homo sapiens
Database: CORUM
Functions: cell adhesion; ameloblast differentiation; regulation of odontogenesis
Cell line: cervical-loop derived dental epithelium cells
Purification: coimmunoprecipitation
Reference: PMID 27015268

Subunits (2):
- PKP1 (plakophilin 1): Plakophilin-1
- TJP1 (tight junction protein 1): Tight junction protein ZO-1
